phenothiazine
Gallus gallus, Comparative Toxicogenomics Database, MeSH C031637

Interactions in context:
- phenothiazine inhibits the reaction [[6-fluorotestosterone co-treated with Norgestrel] binds to and results in increased activity of AR protein] (PMID 33049310)
- phenothiazine binds to and results in increased activity of ESR1 protein (PMID 33049310)
